MNXR171570: reaction in the MetaNetX namespace

Reaction: a 5'-end (5'-triphosphoguanosine)-guanosine in mRNA (MNXM1091131) + S-adenosyl-L-methionine (MNXM1363767) = a 5'-end (N(7)-methyl 5'-triphosphoguanosine)-guanosine in mRNA (MNXM1091133) + S-adenosyl-L-homocysteine (MNXM1102167)
Not balanced or not checked.

The same reaction in each source database:
- Rhea 60856: a 5'-end (5'-triphosphoguanosine)-guanosine in mRNA + S-adenosyl-L-methionine = a 5'-end (N(7)-methyl 5'-triphosphoguanosine)-guanosine in mRNA + S-adenosyl-L-homocysteine
